MNXR172795: reaction in the MetaNetX namespace

Reaction: AKR4C9 + NAD(+) = Enzyme-ligand complex
Not balanced or not checked.
Compounds:
- AKR4C9 (MNXM1100160; sabiorkM:31018)
- NAD(+) (MNXM8; chebi:57540), C21H26N7O14P2, charge -1, SMILES NC(=O)C1=CC=C[N+]([C@@H]2O[C@H](COP(=O)([O-])OP(=O)([O-])OC[C@H]3O[C@@H](N4C=NC5=C4N=CN=C5N)[C@H](O)[C@@H]3O)[C@@H](O)[C@H]2O)=C1
- Enzyme-ligand complex (MNXM162296; sabiorkM:29030)
EC numbers: 1.1.1

The same reaction in each source database:
- SABIO-RK 15005: NAD+ + AKR4C9 = Enzyme-ligand complex
